koi (ZFIN:ZDB-GENE-070117-2149)
GO-CAM causal activity model. Organism: Danio rerio.

Annotated activities:
- ZDB-GENE-070117-2149 acts causally upstream of or within chondrocyte development [mutant phenotype: PMID 9007254]